alpha-D-Man-(1->2)-alpha-D-Man-(1->2)-[alpha-D-Man-(1->3)-alpha-D-Man-(1->3)-alpha-D-Man-(1->2)-alpha-D-Man-(1->2)](n)-alpha-D-Man-(1->3)-alpha-D-Man-(1->3)-alpha-D-Man-(1->3)-alpha-D-GlcNAc-di-trans,octa-cis-undecaprenyl diphosphate (cpd43494) in ModelSEED biochemistry

Formed in:
- 2 GDP-mannose + [alpha-D-Man-(1->3)-alpha-D-Man-(1->3)-alpha-D-Man-(1->2)-alpha-D-Man-(1->2)](n)-alpha-D-Man-(1->3)-alpha-D-Man-(1->3)-alpha-D-Man-(1->3)-alpha-D-GlcNAc-di-trans,octa-cis-undecaprenyl diphosphate <=> 2 GDP + 2 H+ + alpha-D-Man-(1->2)-alpha-D-Man-(1->2)-[alpha-D-Man-(1->3)-alpha-D-Man-(1->3)-alpha-D-Man-(1->2)-alpha-D-Man-(1->2)](n)-alpha-D-Man-(1->3)-alpha-D-Man-(1->3)-alpha-D-Man-(1->3)-alpha-D-GlcNAc-di-trans,octa-cis-undecaprenyl diphosphate (rxn48859)
Consumed in:
- ATP + alpha-D-Man-(1->2)-alpha-D-Man-(1->2)-[alpha-D-Man-(1->3)-alpha-D-Man-(1->3)-alpha-D-Man-(1->2)-alpha-D-Man-(1->2)](n)-alpha-D-Man-(1->3)-alpha-D-Man-(1->3)-alpha-D-Man-(1->3)-alpha-D-GlcNAc-di-trans,octa-cis-undecaprenyl diphosphate <=> ADP + H+ + 3-O-phospho-alpha-D-Man-(1->2)-alpha-D-Man-(1->2)-[alpha-D-Man-(1->3)-alpha-D-Man-(1->3)-alpha-D-Man-(1->2)-alpha-D-Man-(1->2)](n)-alpha-D-Man-(1->3)-alpha-D-Man-(1->3)-alpha-D-Man-(1->3)-alpha-D-GlcNAc-di-trans,octa-cis-undecaprenyl diphosphate (rxn51159)
- 2 GDP-mannose + alpha-D-Man-(1->2)-alpha-D-Man-(1->2)-[alpha-D-Man-(1->3)-alpha-D-Man-(1->3)-alpha-D-Man-(1->2)-alpha-D-Man-(1->2)](n)-alpha-D-Man-(1->3)-alpha-D-Man-(1->3)-alpha-D-Man-(1->3)-alpha-D-GlcNAc-di-trans,octa-cis-undecaprenyl diphosphate <=> 2 GDP + 2 H+ + [alpha-D-Man-(1->3)-alpha-D-Man-(1->3)-alpha-D-Man-(1->2)-alpha-D-Man-(1->2)](n+1)-alpha-D-Man-(1->3)-alpha-D-Man-(1->3)-alpha-D-Man-(1->3)-alpha-D-GlcNAc-di-trans,octa-cis-undecaprenyl diphosphate (rxn53802)